CEP350
Organism: Homo sapiens

Complexes listed under this subunit:
1. FGFR1OP/CEP350: CEP43, CEP350 [SIGNOR]